References for The Electricity/Wettability-controlled Dopamine Nanochannel (EW-DNC) Family (TC 1.D.206)

Fang, Y., W. Xu, L. Yang, H. Qu, W. Wang, S. Zhang, and H. Li. (2023). Electricity-Wettability Controlled Fast Transmission of Dopamine in Nanochannels. Small e2205488. [Epub: Ahead of Print]